Organism: Prochlorococcus marinus (strain MIT 9313)

Member: 1,4-dihydroxy-2-naphthoyl-CoA hydrolase, gene PMT_2055, UniProt Q7V4A7, EC 3.1.2.28
  1,4-dihydroxy-2-naphthoyl-CoA + H2O = 1,4-dihydroxy-2-naphthoate + CoA + H(+) [RHEA:26309]
  Evidence for the pathway: by sequence model
Member: 2-succinyl-5-enolpyruvyl-6-hydroxy-3-cyclohexene-1-carboxylate synthase, gene menD (PMT_0406), UniProt Q7V8E7, EC 2.2.1.9
  isochorismate + 2-oxoglutarate + H(+) = 5-enolpyruvoyl-6-hydroxy-2-succinyl-cyclohex-3-ene-1-carboxylate + CO2 [RHEA:25593]
  Cofactors: Mg(2+), Mn(2+), thiamine diphosphate
  Function: Catalyzes the thiamine diphosphate-dependent decarboxylation of 2-oxoglutarate and the subsequent addition of the resulting succinic semialdehyde-thiamine pyrophosphate anion to isochorismate to yield 2-succinyl-5-enolpyruvyl-6-hydroxy-3-cyclohexene-1-carboxylate (SEPHCHC).
  Evidence for the pathway: by sequence model

Pathway: phylloquinone biosynthesis (cofactor biosynthesis) in Prochlorococcus marinus (strain MIT 9313).
